Increase, Endoplasmic reticulum stress leads to Apoptotic cell death
Key event relationship 2200, AOP-Wiki
Upstream event: Increase, Endoplasmic reticulum stress
Downstream event: Apoptotic cell death

Part of:
- Immune mediated hepatitis (AOP 362)